Organism: Thermosipho melanesiensis (strain DSM 12029 / CIP 104789 / BI429)

Sub-pathway: 5-aminolevulinate from L-glutamyl-tRNA(Glu)
Step 1 of 2: Glutamyl-tRNA reductase, gene hemA (Tmel_0706), UniProt A6LKW9, EC 1.2.1.70
  (S)-4-amino-5-oxopentanoate + tRNA(Glu) + NADP(+) = L-glutamyl-tRNA(Glu) + NADPH + H(+) [RHEA:12344]
  Function: Catalyzes the NADPH-dependent reduction of glutamyl-tRNA(Glu) to glutamate 1-semialdehyde (GSA).
  Evidence for the pathway: by sequence model
Step 2 of 2: Glutamate-1-semialdehyde 2,1-aminomutase, gene hemL (Tmel_0711), UniProt A6LKX4, EC 5.4.3.8
  (S)-4-amino-5-oxopentanoate = 5-aminolevulinate [RHEA:14265]
  Cofactors: pyridoxal 5'-phosphate
  Location: Cytoplasm
  Evidence for the pathway: by sequence model

Pathway: protoporphyrin-IX biosynthesis (porphyrin-containing compound metabolism) in Thermosipho melanesiensis (strain DSM 12029 / CIP 104789 / BI429).
